Neuronal ceroid lipofuscinosis
KEGG disease H00149
Category: Inherited metabolic disorder, Lysosomal disease

Neuronal ceroid lipofuscinosis (NCL) is a group of severe neurodegenerative lysosomal storage diseases characterized by intracellular accumulation of ceroid lipofuscin in neurons. NCLs share similar symptoms and signs such as retinopathy, epilepsy, and dementia. Historically, the NCLs were classified by age of disease onset as congenital NCL, infantile NCL (INCL), late infantile NCL (LINCL), juvenile NCL (JNCL) or adult NCL (ANCL). The presently used nomenclature is based on the genetic findings and divides the NCLs into thirteen forms, CLN1-CLN13.

## Genes
  (CLN1) PPT1 (palmitoyl-protein thioesterase 1)
  (CLN2) TPP1 (tripeptidyl peptidase 1)
  (CLN3) CLN3 (CLN3 lysosomal/endosomal transmembrane protein, battenin)
  (CLN4) DNAJC5 (DnaJ heat shock protein family (Hsp40) member C5)
  (CLN5) CLN5 (CLN5 lysosomal BMP synthase)
  (CLN6A/6B) CLN6 (CLN6 transmembrane ER protein)
  (CLN7) MSFD8 (major facilitator superfamily domain containing 8)
  (CLN8) CLN8 (CLN8 transmembrane ER and ERGIC protein)
  (CLN10) CTSD (cathepsin D)
  (CLN11) GRN (granulin precursor)
  (CLN12) ATP13A2 (ATPase cation transporting 13A2)
  (CLN13) CTSF (cathepsin F)
  (CLN14) KCTD7 (potassium channel tetramerization domain containing 7)

## Pathways
  Lysosome (hsa04142)

## Networks
  Lysosome biogenesis (nt06550)
  Lysosome (nt06551)

## Drugs
  Cerliponase alfa

## Parent group
  Progressive myoclonic epilepsy
  Lysosomal storage disease

## Subgroups
  Santavuori-Haltia disease (CLN1)
  Jansky-Bielschowsky disease (CLN2)
  Batten disease (CLN3)
  Kufs disease (CLN4/13)
  Cathepsin D deficiency (CLN10)

## Classification
  Human diseases in ICD-11 classification > 05 Endocrine, nutritional or metabolic diseases > Metabolic disorders > Inborn errors of metabolism > 5C56  Lysosomal diseases
  Pathway-based classification of diseases > Cellular processes > nt06550  Lysosome biogenesis
  Pathway-based classification of diseases > Cellular processes > nt06551  Lysosome

## Cross-references
  ICD-11: 5C56.1
  MeSH: D009472
  OMIM: 256731 601780 610951 600143 610003 609055 614706 606693 611726

## References
  Mole SE et al. Correlations between genotype, ultrastructural morphology and clinical phenotype in the neuronal ceroid lipofuscinoses. Neurogenetics 6:107-26 (2005) doi:10.1007/s10048-005-0218-3
  Wisniewski KE et al. Pheno/genotypic correlations of neuronal ceroid lipofuscinoses. Neurology 57:576-81 (2001) doi:10.1212/WNL.57.4.576
  Kohlschutter A and Schulz A. Towards understanding the neuronal ceroid lipofuscinoses. Brain Dev 31:499-502 (2009) doi:10.1016/j.braindev.2008.12.008
  Vesa J et al. Mutations in the palmitoyl protein thioesterase gene causing infantile neuronal ceroid lipofuscinosis. Nature 376:584-7 (1995) PMID:7637805 [PPT1]
  Sleat DE et al. Association of mutations in a lysosomal protein with classical late-infantile neuronal ceroid lipofuscinosis. Science 277:1802-5 (1997) PMID:9295267 [TPP1]
  Isolation of a novel gene underlying Batten disease, CLN3. The International Batten Disease Consortium. Cell 82:949-57 (1995) PMID:7553855 [CLN3]
  Gao H et al. Mutations in a novel CLN6-encoded transmembrane protein cause variant neuronal ceroid lipofuscinosis in man and mouse. Am J Hum Genet 70:324-35 (2002) PMID:11791207 [CLN6]
  Benitez BA et al. Exome-sequencing confirms DNAJC5 mutations as cause of adult neuronal ceroid-lipofuscinosis. PLoS One 6:e26741 (2011) PMID:22073189 [DNAJC5]
  Savukoski M et al. CLN5, a novel gene encoding a putative transmembrane protein mutated in Finnish variant late infantile neuronal ceroid lipofuscinosis. Nat Genet 19:286-8 (1998) PMID:9662406 [CLN5]
  Siintola E et al. The novel neuronal ceroid lipofuscinosis gene MFSD8 encodes a putative lysosomal transporter. Am J Hum Genet 81:136-46 (2007) PMID:17564970 [MSFD8]
  Ranta S et al. The neuronal ceroid lipofuscinoses in human EPMR and mnd mutant mice are associated with mutations in CLN8. Nat Genet 23:233-6 (1999) PMID:10508524 [CLN8]
  Steinfeld R et al. Cathepsin D deficiency is associated with a human neurodegenerative disorder. Am J Hum Genet 78:988-98 (2006) PMID:16685649 [CTSD]
  Smith KR et al. Strikingly different clinicopathological phenotypes determined by progranulin-mutation dosage. Am J Hum Genet 90:1102-7 (2012) PMID:22608501 [GRN]
  Bras J et al. Mutation of the parkinsonism gene ATP13A2 causes neuronal ceroid-lipofuscinosis. Hum Mol Genet 21:2646-50 (2012) PMID:22388936 [ATP13A2]
  Smith KR et al. Cathepsin F mutations cause Type B Kufs disease, an adult-onset neuronal ceroid lipofuscinosis. Hum Mol Genet 22:1417-23 (2013) PMID:23297359 [CTSF]
  Staropoli JF et al. A homozygous mutation in KCTD7 links neuronal ceroid lipofuscinosis to the ubiquitin-proteasome system. Am J Hum Genet 91:202-8 (2012) PMID:22748208 [KCTD7]
